Relations of Homo sapiens GRAP in Comparative Toxicogenomics Database, through Pathway Commons

GRAP is affected by 17beta-estradiol [PMID 31614463]; N-Nitrosopyrrolidine [PMID 32234424]; O-methyleugenol [PMID 32234424]; benzo[a]pyrene [PMID 32234424]; birabresib [PMID 35486664]; cobalt dichloride [PMID 19320972]; copper(II) sulfate [PMID 19549813]; crocidolite asbestos [PMID 17331233]; ethylparaben [PMID 37690743]; hydralazine [PMID 17183730]; paracetamol [PMID 22230336]; pentanal [PMID 26079696]; sodium arsenite [PMID 29301061]; urethane [PMID 28818685]; valproic acid [PMID 17183730].